U2AF1L4 (Homo sapiens): relations recorded in Comparative Toxicogenomics Database
Gene-to-gene relations here were derived automatically, often by joining two papers through a shared chemical. They need not mean that one gene acts on the other.

U2AF1L4 has its expression controlled by INS [PMID 28628672].
U2AF1L4 is affected by 2,2',4,4'-Tetrabromodiphenyl ether [PMID 19095052]; 2,3,7,8-tetrachlorodibenzodioxine [PMID 21570461, 22574217]; 3-isobutyl-1-methyl-7H-xanthine [PMID 28628672]; 4,4'-sulfonyldiphenol [PMID 27685785, 28628672]; CGP 52608 [PMID 28238834]; N(alpha)-methyl-L-tryptophan [PMID 31054353]; atrazine [PMID 22378314]; bis(2-ethylhexyl) phthalate [PMID 28412506]; cyclosporin A [PMID 25562108]; dexamethasone [PMID 28628672]; diazinon [PMID 22964155]; dimethyl sulfoxide [PMID 24834073]; doxorubicin [PMID 29803840]; indometacin [PMID 28628672]; methyl methanesulfonate [PMID 23649840]; sunitinib [PMID 31533062]; thapsigargin [PMID 22378314]; tunicamycin [PMID 22378314, 29453283]; valproic acid [PMID 25979313].
U2AF1L4 is in a complex with RORA.